MNXR131416: thymidine kinase

Reaction: 3'-Fluoro-2',3'-dideoxythymidine (MNXM166052) + ATP (MNXM3) = 3'-Fluoro-2',3'-dideoxythymidine 5'-phosphate (MNXM166053) + ADP (MNXM40333)
Not balanced or not checked.
Compounds:
- 3'-Fluoro-2',3'-dideoxythymidine (MNXM166052; sabiorkM:27856)
- ATP (MNXM3; chebi:30616), C10H12N5O13P3, charge -4, SMILES NC1=NC=NC2=C1N=CN2[C@@H]1O[C@H](COP(=O)([O-])OP(=O)([O-])OP(=O)([O-])[O-])[C@@H](O)[C@H]1O
- 3'-Fluoro-2',3'-dideoxythymidine 5'-phosphate (MNXM166053; sabiorkM:27855)
- ADP (MNXM40333; chebi:456216), C10H12N5O10P2, charge -3, SMILES NC1=NC=NC2=C1N=CN2[C@@H]1O[C@H](COP(=O)([O-])OP(=O)([O-])[O-])[C@@H](O)[C@H]1O
EC numbers: 2.7.1.21 (thymidine kinase)

The same reaction in each source database:
- SABIO-RK 12641: ATP + 3'-Fluoro-2',3'-dideoxythymidine = ADP + 3'-Fluoro-2',3'-dideoxythymidine 5'-phosphate
